granite
Homo sapiens, Comparative Toxicogenomics Database, MeSH C007886

Granite results in increased expression of mRNA:
- IL1B, TNF (PMID 22101213)
